Pathway figure: TRPV1 Antagonist Prevents Neonatal Sevoflurane-Induced Synaptic Abnormality and Cognitive Impairment in Mice Through Regulating the Src/Cofilin Signaling Pathway
Paper: TRPV1 Antagonist Prevents Neonatal Sevoflurane-Induced Synaptic Abnormality and Cognitive Impairment in Mice Through Regulating the Src/Cofilin Signaling Pathway. Yuqiang Liu, et al. Front Cell Dev Biol. 2021;9:684516. PMC8293754, F8

Caption: Scheme for the proposed mechanisms of TRPV1 antagonist protection of synaptic loss and memory defects induced by sevoflurane exposure. The underlying mechanisms may be involved with the interactions of TRPV1 and Src, cofilin activation, and AMPAR trafficking deficiency.
